Organism: Chlamydia trachomatis serovar L2 (strain ATCC VR-902B / DSM 19102 / 434/Bu)

Sub-pathway: isopentenyl diphosphate from 1-deoxy-D-xylulose 5-phosphate
Step 1 of 6: 1-deoxy-D-xylulose 5-phosphate reductoisomerase, gene dxr (CTL0327), UniProt B0B9H9, EC 1.1.1.267
  1-deoxy-D-xylulose 5-phosphate + NADPH + H(+) => 2-C-methyl-D-erythritol 4-phosphate + NADP(+) [RHEA:13717]
  Cofactors: Mg(2+), Mn(2+)
  Function: Catalyzes the NADPH-dependent rearrangement and reduction of 1-deoxy-D-xylulose-5-phosphate (DXP) to 2-C-methyl-D-erythritol 4-phosphate (MEP).
  Evidence for the pathway: by sequence model
Step 2 of 6: 2-C-methyl-D-erythritol 4-phosphate cytidylyltransferase, gene ispD (CTL0722), UniProt B0B835, EC 2.7.7.60
  2-C-methyl-D-erythritol 4-phosphate + CTP + H(+) = 4-CDP-2-C-methyl-D-erythritol + diphosphate [RHEA:13429]
  Function: Catalyzes the formation of 4-diphosphocytidyl-2-C-methyl-D-erythritol from CTP and 2-C-methyl-D-erythritol 4-phosphate (MEP).
  Evidence for the pathway: by sequence model
Step 3 of 6: 4-diphosphocytidyl-2-C-methyl-D-erythritol kinase, gene ispE (CTL0173), UniProt B0B931, EC 2.7.1.148
  4-CDP-2-C-methyl-D-erythritol + ATP = 4-CDP-2-C-methyl-D-erythritol 2-phosphate + ADP + H(+) [RHEA:18437]
  Function: Catalyzes the phosphorylation of the position 2 hydroxy group of 4-diphosphocytidyl-2C-methyl-D-erythritol.
  Evidence for the pathway: by sequence model
Step 4 of 6: 2-C-methyl-D-erythritol 2,4-cyclodiphosphate synthase, gene ispF (CTL0693), UniProt B0B806, EC 4.6.1.12
  4-CDP-2-C-methyl-D-erythritol 2-phosphate = 2-C-methyl-D-erythritol 2,4-cyclic diphosphate + CMP [RHEA:23864]
  Cofactors: a divalent metal cation
  Function: Involved in the biosynthesis of isopentenyl diphosphate (IPP) and dimethylallyl diphosphate (DMAPP), two major building blocks of isoprenoid compounds. Catalyzes the conversion of 4-diphosphocytidyl-2-C-methyl-D-erythritol 2-phosphate (CDP-ME2P) to 2-C-methyl-D-erythritol 2,4-cyclodiphosphate (ME-CPP) with a corresponding release of cytidine 5-monophosphate (CMP).
  Evidence for the pathway: by sequence model
Step 5 of 6: 4-hydroxy-3-methylbut-2-en-1-yl diphosphate synthase (flavodoxin), gene ispG (CTL0313), UniProt B0B9G5, EC 1.17.7.3
  (2E)-4-hydroxy-3-methylbut-2-enyl diphosphate + oxidized [flavodoxin] + H2O + 2 H(+) = 2-C-methyl-D-erythritol 2,4-cyclic diphosphate + reduced [flavodoxin] [RHEA:43604]
  Cofactors: [4Fe-4S] cluster
  Evidence for the pathway: by sequence model
Step 6 of 6: 4-hydroxy-3-methylbut-2-enyl diphosphate reductase, gene ispH (CTL0234), UniProt B0B991, EC 1.17.7.4
  isopentenyl diphosphate + 2 oxidized [2Fe-2S]-[ferredoxin] + H2O = (2E)-4-hydroxy-3-methylbut-2-enyl diphosphate + 2 reduced [2Fe-2S]-[ferredoxin] + 2 H(+) [RHEA:24488]
  dimethylallyl diphosphate + 2 oxidized [2Fe-2S]-[ferredoxin] + H2O = (2E)-4-hydroxy-3-methylbut-2-enyl diphosphate + 2 reduced [2Fe-2S]-[ferredoxin] + 2 H(+) [RHEA:24825]
  Cofactors: [4Fe-4S] cluster
  Function: Catalyzes the conversion of 1-hydroxy-2-methyl-2-(E)-butenyl 4-diphosphate (HMBPP) into a mixture of isopentenyl diphosphate (IPP) and dimethylallyl diphosphate (DMAPP). Acts in the terminal step of the DOXP/MEP pathway for isoprenoid precursor biosynthesis.
  Evidence for the pathway: by sequence model

Pathway: isopentenyl diphosphate biosynthesis via DXP pathway (isoprenoid biosynthesis) in Chlamydia trachomatis serovar L2 (strain ATCC VR-902B / DSM 19102 / 434/Bu).
